LUC7L3: pathway-derived functional interactions
Reactome functional interaction network. Organism: Homo sapiens.

- LUC7L3 acts on [catalysis, shared input] CCAR1, CDC40, CHERP, DDX42, DDX46, DHX15, DNAJC8, PHF5A, PPP1R8, PUF60, RBM17, RBM5, SF3A1, SF3A2, SF3A3, SF3B1, SF3B2, SF3B3, SF3B4, SF3B5, SF3B6, SMNDC1, SNRPA1, SNRPB2, SNRPN, TCERG1, U2SURP.
- LUC7L3 acts on and is acted on by [catalysis, same complex, shared input] SNRPB, SNRPD1, SNRPD2, SNRPD3, SNRPE, SNRPF, SNRPG.
- LUC7L3 is functionally linked, without direction, to [same complex, shared input] DDX5, DHX9, FUS, GTF2F1, GTF2F2, HNRNPA1, HNRNPA2B1, HNRNPA3, HNRNPC, HNRNPD, HNRNPF, HNRNPH1, HNRNPH2, HNRNPK, HNRNPL, HNRNPM, HNRNPR, HNRNPU, HTATSF1, NCBP1, NCBP2, PCBP1, PCBP2, POLR2A, POLR2B, POLR2C, POLR2D, POLR2E, POLR2F, POLR2G, POLR2H, POLR2I, POLR2J, POLR2K, POLR2L, PRPF40A, PTBP1, RBM10, RBM25, RBM39, RBM7, RBMX, SF1, SNRNP70, SNRPA, SNRPC, SRRM2, SRRT, SRSF1, SRSF10, SRSF11, SRSF12, SRSF2, SRSF3, SRSF4, SRSF5, SRSF6, SRSF7, SRSF8, SRSF9, SUGP1, TRA2B, U2AF1, U2AF1L4, U2AF2, YBX1.